Possible Caenorhabditis elegans genes, matched automatically to the figure's text: mom-2, mes-1, mom-5, src-1, dsh-2, mig-5, let-99, wrm-1

Caption: Model for the role of LET-99 signaling in EMS spindle positioning. Vertebrate orthologs of canonical Wnt pathway members are shown in parentheses. WRM-1 is a β-catenin-related protein.
Paper: Mitotic Spindle Positioning in the EMS Cell of Caenorhabditis elegans Requires LET-99 and LIN-5/NuMA. Małgorzata J. Liro, et al. Genetics. 2016 Nov;204(3):1177-1189. PMC5105850, F6
Pathway figure: The role of LET-99 signaling in EMS spindle positioning
